MNXR174890: ATP phosphohydrolase (disaccharide-importing)

Reaction: lambda-carratetraose (MNXM1106860) [side 1] + H(+) (MNXM1) [side 1] + ADP (MNXM40333) [side 1] + phosphate (MNXM9) [side 1] = lambda-carratetraose (MNXM1106860) [side 2] + ATP (MNXM3) [side 1] + H2O (WATER) [side 1]
Mass and charge balanced. Transport between compartments.
EC numbers: 3.6.3.18 (Transferred entry: 7.5.2.2)

The same reaction in each source database:
- ModelSEED rxn18571 (ATP phosphohydrolase (disaccharide-importing); 3.6.3.18-RXN.ce.metaexp.CPD-9439_CPD-9439; oligosaccharide-transporting ATPase): H2O [inside] + ATP [inside] + alpha-D-Galp2,6S2-(1->3)-beta-D-Galp2S-(1->4)-alpha-D-Galp2,6S2-(1->3)-D-Galp2S [outside] = ADP [inside] + Phosphate [inside] + H+ [inside] + alpha-D-Galp2,6S2-(1->3)-beta-D-Galp2S-(1->4)-alpha-D-Galp2,6S2-(1->3)-D-Galp2S [inside]
